MNXR96219: Beta-carotene hydroxylase

Reaction: all-trans-zeaxanthin + NADP(+) + H2O = Beta-Cryptoxanthin + O2 + NADPH
Not balanced or not checked.
Compounds:
- all-trans-zeaxanthin (MNXM1364630; chebi:27547), C40H56O2, charge 0, SMILES CC1=C(/C=C/C(C)=C/C=C/C(C)=C/C=C/C=C(C)/C=C/C=C(C)/C=C/C2=C(C)C[C@@H](O)CC2(C)C)C(C)(C)C[C@H](O)C1
- NADP(+) (MNXM5; chebi:58349), C21H25N7O17P3, charge -3, SMILES NC(=O)C1=CC=C[N+]([C@@H]2O[C@H](COP(=O)([O-])OP(=O)([O-])OC[C@H]3O[C@@H](N4C=NC5=C4N=CN=C5N)[C@H](OP(=O)([O-])[O-])[C@@H]3O)[C@@H](O)[C@H]2O)=C1
- H2O (WATER; mnx:WATER), H2O, charge 0, SMILES [H]O[H]
- Beta-Cryptoxanthin (MNXM729608; biggM:bcryptox)
- O2 (MNXM735438; chebi:15379), O2, charge 0, SMILES O=O
- NADPH (MNXM738702; chebi:57783), C21H26N7O17P3, charge -4, SMILES NC(=O)C1=CN([C@@H]2O[C@H](COP(=O)([O-])OP(=O)([O-])OC[C@H]3O[C@@H](N4C=NC5=C4N=CN=C5N)[C@H](OP(=O)([O-])[O-])[C@@H]3O)[C@@H](O)[C@H]2O)C=CC1

The same reaction in each source database:
- BiGG BCAROHX2 (Beta-carotene hydroxylase): H2O H2O + Nicotinamide adenine dinucleotide phosphate + Zeaxanthin = H+ + Nicotinamide adenine dinucleotide phosphate - reduced + O2 O2 + Beta-Cryptoxanthin
- BiGG BCRPTXANH (Beta-Cryptoxanthin hydroxylase): H2O H2O + Nicotinamide adenine dinucleotide phosphate + Zeaxanthin = H+ + O2 O2 + Beta-Cryptoxanthin + Nicotinamide adenine dinucleotide phosphate - reduced
